Equation: (2S,3S)-versiconal hemiacetal acetate + H2O = (2S-3S)-versiconal hemiacetal + acetate + H(+)
Left side:
- (2S,3S)-versiconal hemiacetal acetate [(2S,3S)-versiconal hemiacetal acetate(1−)]: CHEBI:77975; formula C20H15O9, charge -1; SMILES CC(=O)OCC[C@H]1c2c(cc3c(c2O)C(=O)c2c(O)cc([O-])cc2C3=O)O[C@@H]1O
- H2O [water]: CHEBI:15377; formula H2O, charge 0; SMILES O
Right side:
- (2S-3S)-versiconal hemiacetal [(2S-3S)-versiconal hemiacetal(1−)]: CHEBI:77950; formula C18H13O8, charge -1; SMILES O=C1c2cc([O-])cc(O)c2C(=O)c2c1cc1c(c2O)[C@H](CCO)[C@@H](O)O1
- acetate: CHEBI:30089; formula C2H3O2, charge -1; SMILES CC(=O)[O-]
- H(+) [hydron]: CHEBI:15378; formula H, charge 1; SMILES [H+]
Reaction SMILES (left to right): CC(=O)OCC[C@H]1C2=C(O)/C3=C(/C=C/2O[C@@H]1O)C(=O)C1=C(C3=O)C(O)=CC([O-])=C1.[H]O[H]>>O=C1C2=C(C(=O)C3=C1/C=C1\O[C@H](O)[C@@H](CCO)\C1=C\3O)C(O)=CC([O-])=C2.CC(=O)[O-].[H+]
Status: approved, chemically balanced.

Enzymes curated in Swiss-Prot (3 proteins, 3 organisms):
- Aspergillus parasiticus (strain ATCC 56775 / NRRL 5862 / SRRC 143 / SU-1): aflJ (Q6UEG5; physiological direction left-to-right; experimental; PMID:15184162)
- Aspergillus nidulans (strain FGSC A4 / ATCC 38163 / CBS 112.46 / NRRL 194 / M139) (Emericella nidulans): stcI (Q00675; by similarity)
- Dothistroma septosporum (strain NZE10 / CBS 128990) (Red band needle blight fungus) (Mycosphaerella pini): Est1 (M2YJ38; by similarity)

Literature: PMID:8776851, PMID:15184162

Enzyme classification: EC 3.1.1.94, versiconal hemiacetal acetate esterase
Gene Ontology function: GO:0140397 versiconal hemiacetal acetate esterase activity
Cross-references: MetaCyc RXN-9488; KEGG R10401
Rhea entry RHEA:35715.
